IDH3G: innate immunity interactions
Curated in InnateDB. Organism: Homo sapiens.

- ADRB2 interacts with IDH3G (physical association). coimmunoprecipitation, epithelial cell, embryonic kidney cell line, PMID 23798571; affinity chromatography technology, PMID 23798571